Protein: AKT1S1 (AKT1 substrate 1)
Species: Homo sapiens
Database: PhosphoSitePlus regulatory sites
Protein type: Apoptosis
UniProt: Q96B36

Modified sites with a known effect (5):
- S183 phosphorylation: PTQQYAKsLPVSVPV | domain PRAS | function: molecular association, regulation | process: carcinogenesis, induced; transcription, induced | protein binding: mTOR (induced); Raptor (disrupted) | note: induces mTOR activity | PMID 17517883; 21914810; 33230243
- S202 phosphorylation: EKRTEARsSDEENGP | domain PRAS | function: molecular association, regulation | process: cell growth, induced; autophagy, inhibited | protein binding: 14-3-3 beta (induced); Raptor (disrupted) | note: activates mTORC1 | PMID 26876154
- S203 phosphorylation: KRTEARSsDEENGPP | domain PRAS | function: molecular association, regulation | process: cell growth, induced; autophagy, inhibited | protein binding: 14-3-3 beta (induced); Raptor (disrupted) | note: activates mTORC1 | PMID 26876154
- S221 phosphorylation: DLDRIAAsMRALVLR | domain PRAS | function: molecular association, regulation; activity, inhibited | protein binding: 14-3-3 beta (induced) | PMID 18372248
- T246 phosphorylation: LPRPRLNtSDFQKLK | domain PRAS | function: activity, induced; molecular association, regulation; activity, inhibited; phosphorylation | process: cell cycle regulation; carcinogenesis, induced; cell motility, induced; transcription, induced; signaling pathway regulation; cell growth, induced; apoptosis, inhibited; autophagy, inhibited; translation, induced | protein binding: 14-3-3 beta (induced); Raptor (disrupted); 14-3-3 eta (induced); 14-3-3 beta (disrupted) | PMID 12524439; 17277771; 17386266; 18215133; 18372248; 21750219; 21914810; 26009991; 32732288; 33230243; 34523696; 34762647; 34948236; 35058442; 35279705
